MetaCyc pathway: brassicicene C biosynthesis

7 reactions in ModelSEED biochemistry, ordered through shared intermediates.

1. rxn01486 | trans,trans-Farnesyl-diphosphate:isopentenyl-diphosphate farnesyltranstransferase | Isopentenyldiphosphate + Farnesyldiphosphate => PPi + Geranylgeranyl diphosphate | EC 2.5.1.29
2. rxn15987 | Geranylgeranyl diphosphate-lyase (fusicocca-2,10(14)-diene-forming) | Geranylgeranyl diphosphate => PPi + Fusicocca-2,10(14)-diene | EC 4.2.3.43
3. rxn44921 | fusicocca-2,10(14)-diene 8-hydroxylase | O2 + Fusicocca-2,10(14)-diene + Reduced flavin <=> H2O + H+ + Flavin + fusicocca-2,10(14)-diene-8beta-ol
4. rxn48277 | fusicocca-2,10(14)-diene-8beta-ol 16-hydroxylase | O2 + Reduced flavin + fusicocca-2,10(14)-diene-8beta-ol <=> H2O + H+ + Flavin + fusicocca-2,10(14)-diene-8beta,16-diol
5. rxn42402 | unnamed reaction | O2 + 2-Oxoglutarate + fusicocca-2,10(14)-diene-8beta,16-diol => CO2 + Succinate + fusicocca-1,10(14)-diene-3,8beta,16-triol
6. rxn43774 | unnamed reaction | S-Adenosyl-L-methionine + fusicocca-1,10(14)-diene-3,8beta,16-triol <=> S-Adenosyl-homocysteine + H+ + fusicocca-1,10(14)-diene-16-(hydroxymethyl)-3,8beta-diol
7. rxn46556 | unnamed reaction | fusicocca-1,10(14)-diene-16-(hydroxymethyl)-3,8beta-diol => brassicicene C

Classes: Diterpenoid Biosynthesis; Terpenoid Biosynthesis; Secondary Metabolite Biosynthesis

Contains: geranylgeranyl diphosphate biosynthesis